N-methylanthraniloyl-β-D-glucopyranose biosynthesis (MetaCyc pathway)

2 reactions in ModelSEED biochemistry, ordered through shared intermediates.

1. S-Adenosyl-L-methionine + Anthranilate <=> S-Adenosyl-homocysteine + H+ + N-Methylanthranilate
  S-Adenosyl-L-methionine:anthranilate N-methyltransferase, rxn00725; EC 2.1.1.111
2. UDP-glucose + N-Methylanthranilate <=> UDP + N-methylanthraniloyl-beta-D-glucopyranose
  N-methylanthranilate glucosyltransferase, rxn41992; dG'0 2.7 +/- 0.7 kcal/mol (eQuilibrator)

Classes: Triterpenoid Biosynthesis; Terpenoid Biosynthesis; Secondary Metabolite Biosynthesis

Contained in: superpathway of avenacin A biosynthesis